Caption: Schematic overview of the metabolic pathway responsible for UDP-GlcNAc biosynthesis in C. glutamicum and metabolic engineering strategies implemented to overproduce UDP-GlcNAc. Abbreviations are given in the box. The desired product UDP-GlcNAc is boxed. Product of genes that are knocked out or over-produced are shown in red or green text, respectively.
Paper: Metabolic Engineering of Corynebacterium glutamicum for Production of UDP-N-Acetylglucosamine. Rahul Gauttam, et al. Front Bioeng Biotechnol. 2021;9:748510. PMC8495162, F1
Pathway figure: Metabolic Engineering of Corynebacterium glutamicum for Production of UDP-N-Acetylglucosamine
